A biosynthetic gene cluster
Organism: Streptomyces violaceoruber (NCBI taxon 1935)
Biosynthetic class: PKS, Type I
Locus: AM992894.1. Evidence linking the locus to the compound: Knock-out studies
Annotation: completeness complete, quality questionable.

Genes, in cluster order
ken11 (CAQ52612.1; 146 aa, - strand): transcriptional regulator. predicted role: regulatory
ken10 (CAQ52613.1; 543 aa, - strand): PQQ-dependent enzyme
ken9 (CAQ52614.1; 519 aa, - strand): methyl transferase. role: precursor biosynthesis
ken7 (CAQ52615.1; 265 aa, - strand): enoyl-CoA hydratase. role: precursor biosynthesis; domain order ECH
ken6 (CAQ52616.1; 489 aa, - strand): benzaldehyde degydrogenase. role: precursor biosynthesis; domains Aldedh
ken5 (CAQ52617.1; 563 aa, - strand): benzoyl formate decarboxylase. role: precursor biosynthesis; domains TPP_enzyme_N, TPP_enzyme_C
ken4 (CAQ52618.1; 458 aa, - strand): dioxigenase. role: precursor biosynthesis; domain order ECH
ken3 (CAQ52619.1; 238 aa, - strand): enoyl-CoA hydratase/isomerase. role: precursor biosynthesis; domain order ECH
ken2 (CAQ52620.1; 366 aa, - strand): type III polyketide synthase. role: precursor biosynthesis; domains Chal_sti_synt_N, Chal_sti_synt_C
ken1 (CAQ52621.1; 283 aa, - strand): type II thioesterase. predicted role: biosynthetic, additional; domain order Thioesterase
ken12 (CAQ52622.1; 3973 aa, + strand): type I polyketide synthase, modules 4-5. role: scaffold biosynthesis (shown by knock-out); domain order PKS_KS(Modular-KS) - PKS_AT - PKS_DH - PKS_ER - PKS_KR - ACP - PKS_KS(Modular-KS) - PKS_AT - PKS_DH - PKS_KR - PKS_PP - PKS_Docking_Cterm
ken13 (CAQ52623.1; 2172 aa, + strand): type I polyketide synthase, module 6. role: scaffold biosynthesis; domain order PKS_Docking_Nterm - PKS_KS(Modular-KS) - PKS_AT - PKS_DH - PKS_ER - PKS_KR - PKS_PP
ken14 (CAQ52624.1; 3447 aa, + strand): type I polyketide synthase, modules 7-8. role: scaffold biosynthesis; domain order PKS_KS(Modular-KS) - PKS_AT - PKS_DH - PKS_ER - PKS_KR - ACP - PKS_KS(Modular-KS) - PKS_AT - ACP - Thioesterase
ken15 (CAQ52625.1; 395 aa, + strand): FAD-dependent mono oxygenase. role: tailoring
ken16 (CAQ52626.1; 6130 aa, + strand): type I polyketide synthase, loading module and modules 1-3. role: scaffold biosynthesis; domain order CAL_domain - PKS_KR - PKS_PP - PKS_KS(Modular-KS) - PKS_AT - PKS_DH - PKS_KR - ACP - PKS_KS(Modular-KS) - PKS_AT - PKS_DH - PKS_KR - ACP - PKS_KS(Modular-KS) - PKS_AT - PKS_KR - PKS_PP
ken17 (CAQ52627.1; 447 aa, + strand): putative lipase
ken18 (CAQ52628.1; 151 aa, + strand): hypothetical protein
ken19 (CAQ52629.1; 517 aa, + strand): FAD-dependent oxidoreductase. role: tailoring
ken20 (CAQ52630.1; 196 aa, + strand): putative integral membrane protein
ken21 (CAQ52631.1; 147 aa, - strand): transcriptional regulator. predicted role: regulatory

Assembly line
Module 1 on ken12 (PKS modular): ketosynthase - acyltransferase - ketoreductase (stereochemistry A) - dehydratase - ACP
Module 2 on ken12 (PKS modular): ketosynthase - acyltransferase - ketoreductase (stereochemistry A) - dehydratase - ACP
Module 3 on ken12 (PKS modular): ketosynthase - acyltransferase - ketoreductase (stereochemistry B) - ACP
Module 4 on ken12 (PKS modular): ketosynthase - acyltransferase - ketoreductase (stereochemistry A) - dehydratase - enoylreductase - ACP
Module 5 on ken12 (PKS modular): ketosynthase - acyltransferase - ketoreductase (stereochemistry A) - dehydratase - ACP
Module 6 on ken12 (PKS modular): ketosynthase - acyltransferase - ketoreductase (stereochemistry A) - dehydratase - enoylreductase - ACP
Module 7 on ken12 (PKS modular): ketosynthase - acyltransferase - ketoreductase (stereochemistry A) - dehydratase - enoylreductase - ACP
Module 8 on ken12 (PKS modular): ketosynthase - acyltransferase - ACP

References: PMID 18972512

This cluster makes kendomycin (MIBiG BGC0001066).

Compounds
kendomycin: C29H42O6, 486.2981 Da; SMILES [H][C@]12CC[C@H](C)\C=C(C)\C[C@@H](C)C[C@H](C)[C@]3(O)OC4=C(C)C(=O)C(O)=C(C4=C3)[C@]([H])(O1)[C@H](C)[C@@H](O)[C@H]2C; bioactivity: antibacterial, cytotoxic, inhibitor; database ids npatlas:NPA07727